Reaction: 5-phospho-alpha-D-ribose 1-diphosphate (MNXM1104453) + 2 H(+) (MNXM1) + 6-thioguanine (MNXM740929) = diphosphate (MNXM11) + 6-Thioguanosine monophosphate (MNXM5574)
Mass and charge balanced.
Compounds:
- 5-phospho-alpha-D-ribose 1-diphosphate (MNXM1104453; chebi:58017), C5H8O14P3, charge -5, SMILES O=P([O-])([O-])OC[C@H]1O[C@H](OP(=O)([O-])OP(=O)([O-])[O-])[C@H](O)[C@@H]1O
- H(+) (MNXM1; mnx:PROTON), H, charge 1, SMILES [H+]
- 6-thioguanine (MNXM740929; chebi:9555), C5H5N5S, charge 0, SMILES NC1=NC2=C(N=CN2)C(=S)N1
- diphosphate (MNXM11; chebi:33019), HO7P2, charge -3, SMILES [H]OP(=O)([O-])OP(=O)([O-])[O-]
- 6-Thioguanosine monophosphate (MNXM5574; chebi:80613), C10H14N5O7PS, charge 0, SMILES NC1=NC(=S)C2=C(N1)N([C@@H]1O[C@H](COP(=O)(O)O)[C@@H](O)[C@H]1O)C=N2

The same reaction in each source database:
- KEGG: Thioguanine + 5-Phospho-alpha-D-ribose 1-diphosphate <=> 6-Thioguanosine monophosphate + Diphosphate
- ModelSEED: PRPP + Thioguanine = PPi + H+ + 6-Thioguanosine monophosphate

Names: 6-thioguanosine monophosphate:diphosphate phospho-D-ribosyltransferase; 6-thioguanosine monophosphate:diphosphate; R08245; phospho-D-ribosyltransferase; hypoxanthine phosphoribosyltransferase
EC numbers: 2.4.2.8 (hypoxanthine phosphoribosyltransferase)
Source identifiers: KEGG R08245, ModelSEED rxn11773
MetaNetX MNXR146534
